HJURP (Homo sapiens): relations recorded in Comparative Toxicogenomics Database

HJURP is affected by 17beta-estradiol [PMID 19167446]; 2,3,7,8-tetrachlorodibenzodioxine [PMID 22574217, 26377647]; 2-methylcholine [PMID 21179406]; 2-palmitoylglycerol [PMID 37199045]; Arsenic [PMID 25304211]; Copper [PMID 20971185]; Dasatinib [PMID 20579391]; Enterolactone [PMID 19167446]; FR900359 [PMID 37730182]; N-Nitrosopyrrolidine [PMID 32234424]; Resveratrol [PMID 19167446]; Zinc deficiency [PMID 22171008]; aflatoxin B1 [PMID 20106945, 27153756, 31555880]; all-trans-retinoic acid [PMID 16249480, 33167477]; aristolochic acid A [PMID 33212167]; benzo[a]pyrene [PMID 27901495, 31555880]; benzo[a]pyrene diol epoxide I [PMID 20382639]; bis(2-chloroethyl) sulfide [PMID 25102026]; bisphenol A [PMID 25181051, 27685785, 29275510, 30816183, 32156529, 32528016 and 1 more]; cadmium dichloride [PMID 21457566]; caffeine [PMID 35688186]; calcitriol [PMID 21592394]; carbamazepine [PMID 25979313]; cisplatin [PMID 19561079]; cobalt dichloride [PMID 19320972, 19376846].
HJURP is affected by coumarin [PMID 35688186]; coumestrol [PMID 19167446]; cyclosporin A [PMID 19159671, 21632981]; diallyl trisulfide [PMID 34995734]; doxorubicin [PMID 30031762]; formaldehyde [PMID 20655997]; hydroquinone [PMID 23416264]; iron dichloride [PMID 35984750]; lucanthone [PMID 21148553]; methamphetamine [PMID 25290377]; palbociclib [PMID 22869556]; paracetamol [PMID 22230336, 29067470, 33387578]; perfluorooctanoic acid [PMID 36326898]; progesterone [PMID 18070364]; propanal [PMID 26079696]; sodium arsenite [PMID 28589171, 29301061]; sunitinib [PMID 31533062]; testosterone [PMID 21592394]; triclosan [PMID 30510588]; valproic acid [PMID 23179753, 25979313, 27188386].